MIR652 (Homo sapiens): relations recorded in Comparative Toxicogenomics Database

MIR652 is affected by 2,3,7,8-tetrachlorodibenzodioxine [PMID 30096437]; Carbon [PMID 26068961]; Resveratrol [PMID 25605016]; birabresib [PMID 30076183]; formaldehyde [PMID 21147603]; quercetin [PMID 25896587]; rifampicin [PMID 24552687]; toluene [PMID 28245982].